Blockage of Fibronectin 1 Ameliorates Myocardial Ischemia/Reperfusion Injury in Association with Activation of AMP-LKB1-AMPK Signaling Pathway
Blockage of Fibronectin 1 Ameliorates Myocardial Ischemia/Reperfusion Injury in Association with Activation of AMP-LKB1-AMPK Signaling Pathway. Yun-Long Zhang, et al. Oxid Med Cell Longev. 2022;2022:6196173. PMC9119763, F7

A working model of fibronectin 1 mediating myocardial I/RI. In response to I/R stress, Fn1 expression is upregulated and inhibits activation of LKB1-AMPK signaling, which reduces glucose and fatty acid uptake and promotes cardiac mitochondrial fission, apoptosis, fibrosis, and inflammation via regulating Drp1-Mfn1/2 balance, TGF-β1 and NF-κB signaling pathways, thereby leading to cardiac injury. Conversely, blocking Fn1 reverses these effects.

Candidate Homo sapiens genes, from OCR of the figure and alias matching: MFN1, MFN2, FN1
